One subsystem of Published model iPP668, a genome-scale metabolic model of an organism that the file does not name: 3 reactions.
The model file names no subsystems; reactions are grouped by the subsystem or pathway that their identifiers have in BiGG, VMH, KEGG or MetaCyc, so a group may be only a fragment of its pathway.

reaction | equation | compartment | EC | gene rule | PMID
Nitrilase | 2 h2o + ind3acnl -> ind3ac + nh4 | cytoplasm | 3.5.5.1 | - | -
Urea carboxylase | atp + hco3 + urea <-> adp + allphn + h + pi | cytoplasm | 6.3.4.6 | - | -
Allophanate hydrolase | allphn + h2o + 3 h -> 2 co2 + 2 nh4 | cytoplasm | 3.5.1.54 | - | -

Subsystem: Nitrogen metabolism